FGFR2
Organism: Homo sapiens
Identifier: P21802
Protein name: Fibroblast growth factor receptor 2

Regulation collected from pathway and interaction resources:
- FGFR2 (Fibroblast growth factor receptor 2) activates FGFR2 [DIP, HINT, IntAct, Lit-BM-17, PhosphoSite, SIGNOR, dbPTM, iPTMnet; PMID 19060208, 10830168, 11069186, 11390973, 12887919, 16384934, 17803937, 18056630, 21454610, 22057274, 22726438, 23871672, 28166054, 32278710, 33488969, 34780700, 36356320, 37270847, 38300868, 9700203, 18332103, 15629145, 19410646]
- FGF1 (Fibroblast growth factor 1) activates FGFR2 [BioGRID, CellCall, CellChatDB, CellPhoneDB, CellTalkDB, DIP, DLRP, Fantom5, HINT, HPRD, ICELLNET, IntAct, KEGG, Lit-BM-17, Ramilowski2015, SIGNOR, SPIKE, STRING, SignaLink3, Wang, connectomeDB2020, iTALK; PMID 10618369, 16597617, 11069186, 14732692, 25772309, 10339576, 8663044, 11714710, 1697263, 22057274, 22955284, 23597563, 33961781, 7499435, 8576175, 25241761, 17145710, 21071413, 23331499]
- PRKCE (Protein kinase C epsilon type) inhibits (majority of sources) or activates FGFR2 [ACSN, SIGNOR, Sparser, iPTMnet; PMID 11313945, 11447289, 11940581, 12040186, 12845332, 14585353, 15567848, 16488589, 17496910, 19568798, 19615955, 21386996, 6321473, 8321321, 23564461, 31146385]
- FGF2 (Fibroblast growth factor 2) activates FGFR2 [CellCall, CellChatDB, CellPhoneDB, CellTalkDB, Cui2007, DLRP, Fantom5, HINT, HPMR, ICELLNET, IntAct, Lit-BM-17, REACH, Ramilowski2015, SIGNOR, SPIKE, STRING, SignaLink3, Wang, connectomeDB2020, iTALK; PMID 16597617, 25772309, 8663044, 10830168, 11390973, 1697263, 33961781, 10950949, 11121055, 17981115, 26267536, 18332103, 7687739, 17145710, 23331499]
- FGF7 (Fibroblast growth factor 7) activates FGFR2 [CellCall, CellChatDB, CellPhoneDB, CellTalkDB, DIP, DLRP, Fantom5, HINT, HPMR, HPRD, ICELLNET, Lit-BM-17, Ramilowski2015, STRING, SignaLink3, Wang, connectomeDB2020, iTALK; PMID 16597617, 12591959, 25772309, 27192911, 7687739, 10339576, 10950949, 11121055, 8663044, 11714710, 7499435, 9582367, 1309608, 21071413, 23331499]
- FGF10 (Fibroblast growth factor 10) activates FGFR2 [CellCall, CellChatDB, CellPhoneDB, CellTalkDB, DLRP, Fantom5, HINT, HPMR, HPRD, ICELLNET, Lit-BM-17, Ramilowski2015, SIGNOR, SPIKE, STRING, SignaLink3, Wang, connectomeDB2020, iTALK; PMID 16597617, 12591959, 25772309, 9582367, 10339576, 25241761, 8663044, 17145710, 21071413, 23331499]
- FGF8 (Fibroblast growth factor 8) activates FGFR2 [CellCall, CellChatDB, CellTalkDB, DLRP, Fantom5, HINT, HPMR, HPRD, ICELLNET, Ramilowski2015, STRING, SignaLink3, Wang, connectomeDB2020, iTALK; PMID 16597617, 10751172, 25772309, 8663044, 16384934, 23331499]
- FOS (Protein c-Fos) acts on FGFR2 [ACSN; PMID 11274345, 12738796, 16393692, 17439715, 18039929, 8545107]
- JUN (Transcription factor Jun) acts on FGFR2 [ACSN; PMID 11274345, 12738796, 17439715, 18039929, 20506250, 8545107]
- PTEN (Phosphatidylinositol 3,4,5-trisphosphate 3-phosphatase and dual-specificity protein phosphatase PTEN) acts on FGFR2 [ACSN, SIGNOR; PMID 10648629, 12040186, 15584861, 16288286, 17218262, 22891331]
- FGF17 (Fibroblast growth factor 17) activates FGFR2 [CellCall, CellChatDB, CellTalkDB, DLRP, Fantom5, HPRD, ICELLNET, Ramilowski2015, SIGNOR, SignaLink3, Wang, connectomeDB2020, iTALK; PMID 16597617, 10751172, 25772309, 8663044, 23331499]
- FGF18 (Fibroblast growth factor 18) activates FGFR2 [CellCall, CellChatDB, CellTalkDB, DLRP, Fantom5, HPRD, ICELLNET, Ramilowski2015, SIGNOR, SignaLink3, Wang, connectomeDB2020, iTALK; PMID 16597617, 10751172, 25772309, 8663044, 23331499]
- FGF22 (Fibroblast growth factor 22) activates FGFR2 [CellCall, CellChatDB, CellPhoneDB, CellTalkDB, Fantom5, HPMR, ICELLNET, Ramilowski2015, Reactome, SignaLink3, Wang, connectomeDB2020, iTALK; PMID 16597617, 12591959, 25772309, 23331499, 8663044]
- FGF3 (Fibroblast growth factor 3) activates FGFR2 [CellCall, CellChatDB, CellPhoneDB, CellTalkDB, DIP, DLRP, Fantom5, HPMR, HPRD, ICELLNET, Ramilowski2015, SIGNOR, STRING, SignaLink3, Wang, connectomeDB2020, iTALK; PMID 16597617, 25772309, 7592624, 8663044, 23331499]
- FGF4 (Fibroblast growth factor 4) activates FGFR2 [CellCall, CellChatDB, CellTalkDB, DLRP, Fantom5, HPMR, HPRD, ICELLNET, Ramilowski2015, SIGNOR, STRING, SignaLink3, Wang, connectomeDB2020, iTALK; PMID 16597617, 11486033, 25772309, 8663044, 23331499]
- FGF5 (Fibroblast growth factor 5) activates FGFR2 [CellCall, CellChatDB, CellTalkDB, DLRP, Fantom5, HPMR, HPRD, ICELLNET, Ramilowski2015, SIGNOR, Wang, connectomeDB2020, iTALK; PMID 16597617, 11876253, 25772309, 8386828]
- FGF6 (Fibroblast growth factor 6) activates FGFR2 [CellCall, CellChatDB, CellTalkDB, DLRP, Fantom5, HPRD, ICELLNET, Ramilowski2015, SIGNOR, STRING, SignaLink3, Wang, connectomeDB2020, iTALK; PMID 16597617, 25772309, 8663044, 23331499]
- FGF9 (Fibroblast growth factor 9) acts on FGFR2 [CellCall, CellChatDB, CellTalkDB, DLRP, Fantom5, HPMR, HPRD, ICELLNET, Ramilowski2015, STRING, Wang, connectomeDB2020, iTALK; PMID 16597617, 25772309, 8576175, 8663044]
- SPRY2 (Protein sprouty homolog 2) acts on FGFR2 [ACSN, Wang; PMID 11447289, 11997436, 15173823, 17496910]
- FGF23 (Fibroblast growth factor 23) activates FGFR2 [CellCall, CellTalkDB, Fantom5, HPMR, HPRD, Ramilowski2015, Reactome, Wang, connectomeDB2020, iTALK; PMID 16597617, 12032146, 16081635]
- FGFR1 (Fibroblast growth factor receptor 1) acts on FGFR2 [HINT, IntAct, NetworKIN; PMID 33961781, 35384245, 17570479]
- CBL (E3 ubiquitin-protein ligase CBL) inhibits FGFR2 [ACSN, Cui2007, Wang; PMID 10514377, 17635922]
- CBLB (E3 ubiquitin-protein ligase CBL-B) inhibits FGFR2 [ACSN, Wang; PMID 10514377, 17635922]
- CBLC (E3 ubiquitin-protein ligase CBL-C) inhibits FGFR2 [ACSN, Wang; PMID 10514377, 17635922]
- E2F1 (Transcription factor E2F1) activates FGFR2 [ACSN, SPIKE; PMID 12944911, 18319725]
- FGF16 (Fibroblast growth factor 16) activates FGFR2 [CellCall, CellChatDB, CellTalkDB, DLRP, ICELLNET, LRdb, Ramilowski2015, Wang, connectomeDB2020, iTALK; PMID 16597617, 25772309]
- FGF19 (Fibroblast growth factor 19) activates FGFR2 [CellCall, CellChatDB, CellTalkDB, DLRP, ICELLNET, LRdb, Ramilowski2015, Wang, connectomeDB2020, iTALK; PMID 16597617, 25772309]
- FGF20 (Fibroblast growth factor 20) activates FGFR2 [CellCall, CellChatDB, CellTalkDB, Cellinker, ICELLNET, LRdb, Wang, connectomeDB2020; PMID 16597617, 25772309]
- ADAM9 (Disintegrin and metalloproteinase domain-containing protein 9) inhibits FGFR2 [SIGNOR; PMID 22632802]
- CCN2 (CCN family member 2) acts on FGFR2 [connectomeDB2020; PMID 23142580]
- DUSP3 (Dual specificity protein phosphatase 3) acts on FGFR2 [DEPOD; PMID 1281549]
- EPHA4 (Ephrin type-A receptor 4) acts on FGFR2 [HPRD, PhosphoPoint; PMID 16365308]
- FCER2 (Low affinity immunoglobulin epsilon Fc receptor) acts on FGFR2 [CellPhoneDB, ICELLNET; PMID 35922511]
- FGF11 (Fibroblast growth factor 11) acts on FGFR2 [CellTalkDB, DLRP, LRdb, Wang, iTALK; PMID 16597617]
- FGF12 (Fibroblast growth factor 12) acts on FGFR2 [CellTalkDB, DLRP, LRdb, Wang, iTALK; PMID 16597617]
- FGF13 (Fibroblast growth factor 13) acts on FGFR2 [CellTalkDB, DLRP, LRdb, Wang, iTALK; PMID 16597617]
- FGF14 (Fibroblast growth factor 14) acts on FGFR2 [CellTalkDB, DLRP, LRdb, Wang, iTALK; PMID 16597617]
- FGF21 (Fibroblast growth factor 21) activates FGFR2 [CellCall, CellTalkDB, Fantom5, STRING, Wang, iTALK; PMID 16597617]
- L1CAM (Neural cell adhesion molecule L1) acts on FGFR2 [CellTalkDB, Fantom5, STRING, iTALK; PMID 32196115]
- MAPK3 (Mitogen-activated protein kinase 3) inhibits FGFR2 [PhosphoSite, Wang; PMID 31146385]
- NCAM1 (Neural cell adhesion molecule 1) acts on FGFR2 [CellTalkDB, Fantom5, STRING, Wang, iTALK; PMID 12121226]
- PAK4 (Serine/threonine-protein kinase PAK 4) acts on FGFR2 [HPRD, PhosphoPoint; PMID 12529371]
- PF4 (Platelet factor 4) activates FGFR2 [CellTalkDB, Fantom5, HPMR, Ramilowski2015, Wang, connectomeDB2020, iTALK; PMID 9558385]
- PTPN11 (Tyrosine-protein phosphatase non-receptor type 11) inhibits FGFR2 [SIGNOR, Wang; PMID 23420874]
- SRC (Proto-oncogene tyrosine-protein kinase Src) inhibits FGFR2 [InnateDB, Wang; PMID 18840094]
- TIMP1 (Metalloproteinase inhibitor 1) acts on FGFR2 [CellTalkDB; PMID 32103204]
- Signalling regulators without a cited paper, each activates FGFR2: EGF, IGF1, INS, PDGFA, PDGFB, PDGFC, PDGFD, TGFA, TIA1 [Wang]; KLB [CellChatDB-cofactors]; SDC2 [Cui2007, Wang]
- Signalling regulators without a cited paper, each inhibits FGFR2: IL17RD [CellChatDB-cofactors]; ITCH, MDM2, NEDD4, NEDD4L, RNF41, SMURF1, SMURF2, TRAF6, WWP1 [Wang]; MAPK1 [PhosphoSite, Reactome, Wang]
- Signalling regulators without a cited paper, each acts on FGFR2: RPS27A, UBA52, UBB, UBC [Reactome]
- RUNX2 (Runt-related transcription factor 2) induces transcription of FGFR2 [ExTRI, GEREDB, NTNU.Curated; PMID 15829502, 19259985, 22972545]
- TWIST1 (Twist-related protein 1) induces transcription of FGFR2 [ExTRI, GEREDB, NTNU.Curated; PMID 15829502, 20564211, 22972545]
- E2F1 (Transcription factor E2F1) induces transcription of FGFR2 [PAZAR, TFactS, DoRothEA confidence D; PMID 12944911]
- E2F2 (Transcription factor E2F2) induces transcription of FGFR2 [GEREDB, NTNU.Curated, TFactS; PMID 12944911]
- E2F3 (Transcription factor E2F3) induces transcription of FGFR2 [ExTRI, GEREDB, NTNU.Curated, TFactS; PMID 12944911]
- E2F4 (Transcription factor E2F4) induces transcription of FGFR2 [ExTRI, NTNU.Curated; PMID 12944911]
- E2F5 (Transcription factor E2F5) induces transcription of FGFR2 [ExTRI, NTNU.Curated; PMID 12944911]
- NANOGP8 (Homeobox protein NANOGP8) represses transcription of FGFR2 [SIGNOR; PMID 23839044]
- TCF3 (Transcription factor E2-alpha) induces transcription of FGFR2 [ExTRI, NTNU.Curated; PMID 22972545]
- hsa-miR-125b targets the mRNA of FGFR2 [miRTarBase; PMID 21412257]
- hsa-miR-19b-1-5p targets the mRNA of FGFR2 [miRTarBase; PMID 22197821]
- 135461425 inhibits FGFR2 [SIGNOR; PMID 22037378]
- Small molecules without a cited paper, each acts on FGFR2: 10113978, 104741, 108150, 11167602, 11707110, 24826799, 3385, 42611257, 53235510, 5329102, 5426, 56649450, 60750, 67462786, 71621331, 86705695, 9823820 [CancerDrugsDB]
- Phosphorylation at Tyr769 by FGFR2 [PhosphoSite, RLIMS-P, SIGNOR; PMID 21957444, 15629145]
- Phosphorylation at Tyr770 by FGFR2 [HPRD, PhosphoSite, phosphoELM]
- Phosphorylation at Ser780 by MAPK3 [PhosphoSite]; MAPK1 [PhosphoSite]
- Phosphorylation at Ser782 by PRKCE [SIGNOR; PMID 23564461]

Intercellular roles and location: adhesion, cell adhesion, cell surface, extracellular, intracellular, plasma membrane, plasma membrane transmembrane, receptor, secreted, transmembrane
NetPath pathways: Fibroblast growth factor-1 (FGF1)
SignaLink pathways: Receptor tyrosine kinase